NAD(+) biosynthesis in Rhodococcus jostii (strain RHA1)

Class: Cofactor biosynthesis

Sub-pathway: NAD(+) from deamido-NAD(+) (ammonia route)
Step 1 of 1: NH(3)-dependent NAD(+) synthetase, gene nadE (RHA1_ro06432), UniProt Q0S2M9, EC 6.3.1.5
  deamido-NAD(+) + NH4(+) + ATP = AMP + diphosphate + NAD(+) + H(+) [RHEA:21188]
  Evidence for the pathway: by sequence model
